EC 3.5.1.104: peptidoglycan-N-acetylglucosamine deacetylase (BRENDA) (part 1 of 2)
Reaction: peptidoglycan-N-acetyl-D-glucosamine + H2O = peptidoglycan-D-glucosamine + acetate
Class: Hydrolases > Acting on carbon-nitrogen bonds, other than peptide bonds > In linear amides
Synonyms: BA1977, BA2944, BC1960, BC3618, enzyme BC1960, enzyme BC3618, GlcNAc deacetylase, HP0310, HP310, HpPgdA, Lmo0415, MurNAc deacetylase, N-acetylglucosamine deacetylase, N-acetylglucosamine deacetylase BC1960, PdaC, peptidoglycan deacetlyase, peptidoglycan deacetylase, peptidoglycan GlcNAc deacetylase, peptidoglycan N-acetylglucosamine deacetylase, peptidoglycan N-acetylglucosamine deacetylase BC1960, PG N-deacetylase, Pgd, pgdA, PGNG-dac, polysaccharide deacetylase, polysaccharide deacetylase C, Rv1096 protein, SfPgdA, SpPgdA, YjeA
KEGG pathways: Amino sugar and nucleotide sugar metabolism
MetaCyc pathways: chitin deacetylation

Protein:
- Bacillus cereus, Listeria monocytogenes, Helicobacter pylori, Streptococcus suis, Streptococcus pneumoniae, Lactococcus lactis, Shigella flexneri [Araki 1980, Psylinakis 2005, Boneca 2007, Wang 2009, Popowska 2009, Fittipaldi 2008, Bui 2011, Rae 2011, Watterlot 2010, Kaoukab-Raji 2012, Bhattacharjee 2017]
- AHU 1030 AHU 1355 AHU 1356 T; Bacillus cereus [Araki 1971]
- IL1403; Lactococcus lactis, Lactococcus lactis IL1403 [Meyrand 2007]
- gene pdaC; Bacillus subtilis, Bacillus subtilis 168 [Kobayashi 2012]
- A0A2B6CE99, A0A2P0HD08; Bacillus anthracis [Balomenou 2018]
- BC_1960 (Q81EK9); Bacillus cereus [Tsalafouta 2008]
- BC_1974 (Q81EJ6); Bacillus cereus, Bacillus cereus ATCC 14579, Bacillus cereus DSM 31, Bacillus cereus JCM 2152, Bacillus cereus NBRC 15305, Bacillus cereus NCIMB 9373, Bacillus cereus NRRL B-3711 [Giastas 2018]
- BC_1974 (Q81EJ6), BC_1960 (Q81EK9); Bacillus cereus, Bacillus cereus ATCC 14579 [Balomenou 2018]
- BC_3618 (Q81AF4), BC_1960 (Q81EK9) (BC_3618 (Q81AF4): gene b3c618; BC_1960 (Q81EK9): gene bc1960); Bacillus cereus, Bacillus cereus ATCC 14579 [Balomenou 2013]
- pgdA (A0A0H2UQQ3) (wild-type and pgdA mutant strains (pgdA and pgdAadr)); Streptococcus pneumoniae [Davis 2008]
- pgdA (B5ZA76); Helicobacter pylori [Shaik 2011]
- pgdA (B5ZA76) (gene hp0310); Helicobacter pylori G27 [Munan Shaik 2014]
- pgdA (B5ZA76) (pgdA (B5ZA76): gene pgdA or hp0310; pgdA (B5ZA76): gene hp0310); Helicobacter pylori [Munan Shaik 2014]
- pgdA (O25080); Helicobacter pylori, Helicobacter pylori ATCC 700392 [Austin 2013]
- pgdA (Q8DP63); Streptococcus pneumoniae [Blair 2005]
- Q81P72, Q81RR3 (Q81P72: gene ba2944; Q81RR3: gene ba1977); Bacillus anthracis, Bacillus anthracis ATCC 14578 [Balomenou 2013]
- Rv1096 (O53444) (gene Rv1096); Mycobacterium tuberculosis, Mycobacterium tuberculosis H37Rv [Yang 2014]

Natural substrates and products:
- PdaC acts as a GlcNAc deacetylase toward chitin oligomers and as a MurNAc deacetylase toward Bacillus subtilis peptidoglycan, activity toward MurNAc is higher than toward GlcNAc; Bacillus subtilis, Bacillus subtilis 168 [Kobayashi 2012]
- acetylated peptidoglycan + H2O -> deacetylated peptidoglycan + acetate; Streptococcus pneumoniae [Davis 2008]
- acetylated peptidoglycan + H2O -> deacetylated peptidoglycan + acetate (N-deacetylation is a major modification of Listeria peptidoglycan. PG N-deacetylation could be a general mechanism used by bacteria to evade the host innate immune system); Listeria monocytogenes [Boneca 2007]
- acetylated peptidoglycan + H2O -> deacetylated peptidoglycan + acetate (enzymatic deacetylation of chemically acetylated vegetative peptidoglycan from Bacillus cereus by BC1960 and BC3618 results in increased resistance to lysozyme digestion); Bacillus cereus [Psylinakis 2005]
- acetylated peptidoglycan + H2O -> deacetylated peptidoglycan + acetate (enzymic N-acetylglucosamine deacetylation protects peptidoglycan from hydrolysis by the major autolysin AcmA in Lactococcus lactis cells, and this leads to decreased cellular autolysis); Lactococcus lactis, Lactococcus lactis IL1403 [Meyrand 2007]
- acetylated peptidoglycan + H2O -> deacetylated peptidoglycan + acetate (peptidoglycan GlcNAc deacetylase protects the Gram-positive bacterial cell wall from host lysozymes by deacetylating peptidoglycan GlcNAc residues); Streptococcus pneumoniae [Blair 2005]
- peptidoglycan-N-acetyl-D-glucosamine + H2O -> peptidoglycan-D-glucosamine + acetate; Bacillus cereus, Bacillus anthracis, Bacillus cereus ATCC 14579, Bacillus anthracis ATCC 14578, Helicobacter pylori, Helicobacter pylori G27, Mycobacterium tuberculosis, Mycobacterium tuberculosis H37Rv [Balomenou 2013, Munan Shaik 2014, Yang 2014]
- peptidoglycan-N-acetyl-D-glucosamine + H2O -> peptidoglycan-D-glucosamine + acetate (Helicobacter pylori is highly resistant to lysozyme (up to 50 mg/ml), but the HP310 mutant is less resistant compared with the parent strain. The peptidoglycan deacetylation appears to confer lysozyme resistance to escape immunedetection); Helicobacter pylori [Wang 2009]
- peptidoglycan-N-acetyl-D-glucosamine + H2O -> peptidoglycan-D-glucosamine + acetate (peptidoglycan N-deacetylation is an important modification of Listeria peptidoglycan, which allows this human pathogen to evade the innate immune system); Listeria monocytogenes [Popowska 2009]
- peptidoglycan-N-acetyl-D-glucosamine + H2O -> peptidoglycan-D-glucosamine + acetate (peptidoglycan consists of alternating N-acetylglucosamine and N-acetylmuramic acid residues connected by beta-1,4 bonds and cross-linked via short peptide bridges); Helicobacter pylori, Helicobacter pylori ATCC 700392 [Austin 2013]
- peptidoglycan-N-acetyl-D-glucosamine + H2O -> peptidoglycan-D-glucosamine + acetate (the enzyme catalyzes the removal of the acetyl group from the C2 atom of N-acetylglucosamine, which is a constituent of the peptidoglycan found in the cell walls of many bacteria); Helicobacter pylori, Helicobacter pylori G27 [Munan Shaik 2014]

Substrates and products:
- N-acetylmuramic acid is not a substrate. With N-acetylglucosamine as substrate D-glucosamine is formed; Listeria monocytogenes [Popowska 2009]
- enzyme is inactive against peptidoglycans from Staphylococcus aureus, Staphylococcus carnosus or Escherichia coli. No substrate: N-acetylglucosamine; Streptococcus pneumoniae [Bui 2011]
- no activity with N-acetyl-D-glucosamine; Bacillus cereus [Psylinakis 2005]
- no substrates: N-acetyl putrescine, N-acetyl spermidine, N-acetyl cadaverine, and N-acetyl dipeptides Ac-D-Ala-D-Ala-OH, Ac-D-Ala-D-Ala-OCH3, Ac-DAla-L-Ala-OH, Ac-D-Ala-L-Ala-OCH3; Helicobacter pylori [Shaik 2011]
- reaction of the deacetylase with (GlcNAc-MurNAc)3 is less than 1/100 of that with peptidoglycan, while the enzyme is inactive towards (GlcNAc-MurNAc), GlcNAc-MurNAc, and monomeric N-acetylglucosamine derivatives; Bacillus cereus [Araki 1980]
- the enzyme is inactive towards all peptidoglycan precursors; Bacillus cereus, Bacillus cereus ATCC 14579 [Balomenou 2013]
- the purified recombinant enzyme shows no nuclease activity with DNA; Bacillus subtilis, Bacillus subtilis 168 [Kobayashi 2012]
- (GlcNAc)5 + H2O -> ?; Bacillus cereus, Bacillus cereus ATCC 14579 [Balomenou 2018]
- 4-methylumbelliferyl acetate + H2O -> 4-methylumbelliferol + acetate; Streptococcus pneumoniae [Bui 2011]
- 4-nitrophenyl acetate + H2O -> 4-nitrophenol + acetate; Streptococcus pneumoniae [Bui 2011]
- acetylated peptidoglycan + H2O -> deacetylated peptidoglycan + acetate; Bacillus cereus, Lactococcus lactis, Lactococcus lactis IL1403, Streptococcus pneumoniae, Listeria monocytogenes [Araki 1980, Meyrand 2007, Blair 2005, Boneca 2007, Bui 2011]
- acetylated peptidoglycan + H2O -> deacetylated peptidoglycan + acetate (contribution of lysozyme and peptidoglycan modifications during colonization of the upper respiratory tract analyzed); Streptococcus pneumoniae [Davis 2008]
- acetylated peptidoglycan + H2O -> deacetylated peptidoglycan + acetate (effective in deacetylating cell wall peptidoglycan from the Gram(+) Bacillus cereus and Bacillus subtilis and the Gram(-) Helicobacter pylori); Bacillus cereus [Psylinakis 2005]
- GlcNAc-beta-1,4-GlcNAc + H2O -> ? (no deacetylation of the reducing GlcNAc residue); Bacillus cereus [Psylinakis 2005]
- GlcNAc-beta-1,4-GlcNAc-beta-1,4-GlcNAc + H2O -> ? (deacetylates all GlcNAc residues of the oligomer except the reducing end ones); Bacillus cereus [Psylinakis 2005]
- GlcNAc-beta-1,4-GlcNAc-beta-1,4-GlcNAc + H2O -> GlcNAc-beta-1,4-GlcN-beta-1,4-GlcNAc + acetate; Streptococcus pneumoniae [Blair 2005]
- GlcNAc-beta-1,4-GlcNAc-beta-1,4-GlcNAc-beta-1,4-GlcNAc + H2O -> ? (GlcNAc-beta-1,4-GlcNAc-beta-1,4-GlcNAc-beta-1,4-GlcNAc is the favorable substrate. Deacetylates all GlcNAc residues of the oligomer except the reducing end ones); Bacillus cereus [Psylinakis 2005]
- GlcNAc-beta-1,4-GlcNAc-beta-1,4-GlcNAc-beta-1,4-GlcNAc + H2O -> GlcNAc-beta-1,4-GlcNAc-beta-1,4-GlcN-beta-1,4-GlcNAc + acetate (deacetylation of the chitin oligomer at position 3); Bacillus subtilis, Bacillus subtilis 168 [Kobayashi 2012]
- GlcNAc-beta-1,4-GlcNAc-beta-1,4-GlcNAc-beta-1,4-GlcNAc-beta-1,4-GlcNAc + H2O -> ? (deacetylates all GlcNAc residues of the oligomer except the reducing end ones); Bacillus cereus [Psylinakis 2005]
- GlcNAc-beta-1,4-GlcNAc-beta-1,4-GlcNAc-beta-1,4-GlcNAc-beta-1,4-GlcNAc-beta-1,4-GlcNAc + H2O -> ? (deacetylates all GlcNAc residues of the oligomer except the reducing end ones); Bacillus cereus [Psylinakis 2005]
- GlcNAc-Mur[-L-Ala-D-Glu]-GlcNAc-MurNAcr[-L-Ala-D-Glu] + H2O -> ? (i.e. 4S2P, deacetylation); Bacillus subtilis, Bacillus subtilis 168 [Kobayashi 2012]
- GlcNAcbeta(1-4)GlcNAcbeta(1-4)GlcNAcbeta(1-4)GlcNAcbeta(1-4)GlcNAcbeta(1-4)GlcNAc + H2O -> GlcNbeta(1-4)GlcNbeta(1-4)GlcNbeta(1-4)GlcNbeta(1-4)GlcNbeta(1-4)GlcNAc; Bacillus cereus [Tsalafouta 2008]
- glycolchitin + H2O -> ? (poor substrate); Bacillus cereus [Araki 1971]
- N,N',N'',N''',N''''-pentaacetylchitopentaose + H2O -> N,N',N''-triacetylchitopentaose + N,N'-diacetylchitopentaose + N-acetylchitopentaose + acetate (product: almost quantitative conversion to mono-, di- and tri-de-acetylated products); Streptococcus pneumoniae [Bui 2011]
- peptidoglycan + H2O -> ?; Bacillus cereus [Araki 1971]
- peptidoglycan from Streptococcus suis + H2O -> deacetylated peptidoglycan + acetate; Streptococcus pneumoniae [Bui 2011]
- peptidoglycan from wild-type Streptococcus pneumoniae + H2O -> deacetylated peptidoglycan + acetate; Streptococcus pneumoniae [Bui 2011]
- peptidoglycan-N-acetyl-D-glucosamine + H2O -> peptidoglycan-D-glucosamine + acetate; Helicobacter pylori, Helicobacter pylori ATCC 700392 [Wang 2009, Austin 2013]
- peptidoglycan-N-acetyl-D-glucosamine + H2O -> peptidoglycan-D-glucosamine + acetate (N-acetylated murein after lysozyme digestion); Listeria monocytogenes [Popowska 2009]
- peptidoglycan-N-acetyl-D-glucosamine + H2O -> peptidoglycan-D-glucosamine + acetate (substrates: peptidoglycans digested by DL-endopeptidase, or by LD-endopeptidase, or by L-alanine amidase, the latter is a very poor substrate. Purified recombinant and truncated enzyme, expressed in Escherichia coli, deacetylates Bacillus subtilis peptidoglycan and its polymer, (-GlcNAc-MurNAc[-L-Ala-D-Glu]-)n. The enzyme deacetylates N-acetylmuramic acid not N-acetyl-D-glucosamine from the polymer. The enzyme PdaC is a unique enzyme exhibiting two different deacetylase activities. The enzyme works as a MurNAc deacetylase toward glycan strands containing L-Ala-D-Glu); Bacillus subtilis, Bacillus subtilis 168 [Kobayashi 2012]

Metals and ions:
- SpPgdA is a metalloenzyme using a His-His-Asp zinc-binding triad with a nearby aspartic acid and histidine acting as the catalytic base and acid, respectively; Streptococcus pneumoniae [Blair 2005]
- metal site models show an intrinsic preference for zinc, but also significant flexibility of the site so that binding of other ions can eventually occur, e.g. Fe2+, Co2+, Cu2+, Mg2+, quantum chemical calculations, overview; Helicobacter pylori [Munan Shaik 2014]
- metallo-dependent enzyme; Mycobacterium tuberculosis [Yang 2014]
- the enzyme requires divalent cations; Bacillus subtilis [Kobayashi 2012]
- Ca2+ (activates); Bacillus subtilis [Kobayashi 2012]
- Co2+ (0.05 mM, 30fold increase in activity); Streptococcus pneumoniae [Blair 2005]
- Co2+ (1 mM, 10% increase in activity); Bacillus cereus [Psylinakis 2005]
- Co2+ (activates, best metal ion); Mycobacterium tuberculosis [Yang 2014]
- Fe2+ (abolishes the acnB-pgdA transcript binding leading to destabilization of the enzyme's mRNA); Helicobacter pylori [Austin 2013]
- Mg2+ (activates); Bacillus subtilis [Kobayashi 2012]
- Mn2+ (best activating metal ion); Bacillus subtilis [Kobayashi 2012]
- Ni2+ (activates); Bacillus subtilis [Kobayashi 2012]
- Zn2+ (0.05 mM, 5.5fold increase in activity); Streptococcus pneumoniae [Blair 2005]
- Zn2+ (a zinc metalloenzyme); Bacillus cereus, Bacillus anthracis [Balomenou 2018]
- Zn2+ (a zinc metalloenzyme, active site metal); Bacillus cereus [Giastas 2018]
- Zn2+ (a zinc metalloenzyme, active site-bound); Helicobacter pylori [Bhattacharjee 2017]
- Zn2+ (divalent metal binding site, one site per enzyme monomer, essential for the enzyme's catalytic activity, structure analysis, detailed overview); Helicobacter pylori [Munan Shaik 2014]
- Zn2+ (lower dependence on zinc or nickel ions for deacetylation of peptidoglycan by the enzyme than other metal ions, Mn2+, Mg2+, and Ca2+); Bacillus subtilis [Kobayashi 2012]
- Zn2+ (the zinc ion of the metalloenzyme is coordinated by a conserved binding triad of amino acids consisting of one aspartate and two histidine residues, determination of the metal-binding site, which is essential for the enzyme's catalytic activity, one metal site per monomer, structure and quantum chemical calculations of models, overview. The metal ion occupies a tetrahedral environment with binding to one of the carboxylic oxygen of Asp14, His86, His90 and a water molecule); Helicobacter pylori [Munan Shaik 2014]

Inhibitors (-):
- the enzyme mutant is sensitive to lysozyme, the growth rate is decreased; Bacillus subtilis [Kobayashi 2012]
- 1-naphthohydroxamic acid (complete inhibition at 0.5 mM); Bacillus cereus [Giastas 2018]
- 1-naphthoxyhydroxamic acid; Bacillus anthracis, Bacillus cereus [Balomenou 2018]
- 2-[[4-(diethylamino)-2-hydroxyphenyl]carbonyl]benzoic acid (1 mM, 7% residual activity); Streptococcus pneumoniae [Bui 2011]
- 3-biphenyl-hydroxamic acid; Bacillus cereus [Giastas 2018]
- 3-biphenylhydroxamic acid; Bacillus anthracis, Bacillus cereus [Balomenou 2018]
- acetazolamide; Bacillus cereus [Giastas 2018]
- actinonin; Bacillus cereus [Giastas 2018]
- batimastat; Bacillus cereus [Giastas 2018]
- CP-471474; Bacillus cereus [Giastas 2018]
- CuCl2; Bacillus cereus [Psylinakis 2005]
- DL-methionine; Bacillus cereus [Giastas 2018]
- DL-phenylalanine; Bacillus cereus [Giastas 2018]
- DL-Serine hydroxamate; Bacillus cereus [Giastas 2018]
- EDTA; Bacillus subtilis, Mycobacterium tuberculosis [Kobayashi 2012, Yang 2014]
- EDTA (complete inhibition); Helicobacter pylori [Munan Shaik 2014]
- L-Arginine hydroxamate; Bacillus cereus [Giastas 2018]
- L-Lysine hydroxamate; Bacillus cereus [Giastas 2018]
- marimastat; Bacillus cereus [Giastas 2018]
- N'-hydroxy-N-(2-methyl-5-nitrophenyl)oxamide; Bacillus cereus [Giastas 2018]
- N-(3-acetylphenyl)-2-[2-(hydrazinylcarbonothioyl)hydrazinyl]-2-(1-oxido-3-oxo-3,4-dihydro-2H-1,4-benzothiazin-2-yl)acetamide (1 mM, 29% residual activity); Streptococcus pneumoniae [Bui 2011]
- N-hydroxy-(4-naphthalen-1-yl)benzazmide; Bacillus cereus [Giastas 2018]
- N-hydroxy-2,2-diphenylacetamide; Bacillus cereus [Giastas 2018]
- N-hydroxy-3-(naphthalen-1-yl)acrylamide; Bacillus cereus [Giastas 2018]
- N-hydroxy-3-phenoxybenzamide; Bacillus cereus, Bacillus anthracis [Giastas 2018, Balomenou 2018]
- N-hydroxy-4-(isoquinolin-4-yl)benzamide; Bacillus cereus [Giastas 2018]
- N-hydroxy-4-(naphthalene-1-yl)benzamide; Bacillus anthracis [Balomenou 2018]
- N-hydroxy-4-(naphthalene-1-yl)benzamide (a potent competitive inhibitor; a potent competitive inhibitor); Bacillus cereus [Balomenou 2018]
- N5-hydroxy-L-glutamine; Bacillus cereus [Giastas 2018]
- streptozotocin; Bacillus cereus [Giastas 2018]
- thiamet G; Bacillus cereus [Giastas 2018]
- UK-356618; Bacillus cereus [Giastas 2018]
- verinostat (i.e. SAHA); Bacillus cereus [Giastas 2018]
- Z-Pro-Leu-Gly hydroxamate; Bacillus cereus [Giastas 2018]
- Z-PUGNAc; Bacillus cereus [Giastas 2018]
- ZnCl2; Bacillus cereus [Psylinakis 2005]

Ki:
- inhibition kinetic analysis; Bacillus cereus, Bacillus anthracis [Balomenou 2018]
- 0.0087 mM for N-hydroxy-4-(naphthalene-1-yl)benzamide (pH 6.8, 22°C); Bacillus cereus [Balomenou 2018]
- 0.066 mM for N-hydroxy-4-(naphthalene-1-yl)benzamide (pH 6.0, 50°C); Bacillus cereus [Balomenou 2018]

IC50:
- 0.0433 mM for N-hydroxy-4-(naphthalene-1-yl)benzamide (pH 6.8, 22°C); Bacillus cereus [Balomenou 2018]
- 0.13 mM for 2-[[4-(diethylamino)-2-hydroxyphenyl]carbonyl]benzoic acid (37°C, pH 7.0); Streptococcus pneumoniae [Bui 2011]
- 0.132 mM for N-hydroxy-4-(naphthalene-1-yl)benzamide (pH 6.0, 50°C); Bacillus cereus [Balomenou 2018]
- 0.584 mM for N-(3-acetylphenyl)-2-[2-(hydrazinylcarbonothioyl)hydrazinyl]-2-(1-oxido-3-oxo-3,4-dihydro-2H-1,4-benzothiazin-2-yl)acetamide (37°C, pH 7.0); Streptococcus pneumoniae [Bui 2011]

KM:
- 0.0048 mM for (GlcNAc)5 (pH 6.8, 22°C); Bacillus cereus [Balomenou 2018]
- 0.3 mM for GlcNAc-beta-1,4-GlcNAc-beta-1,4-GlcNAc-beta-1,4-GlcNAc-beta-1,4-GlcNAc-beta-1,4-GlcNAc (enzyme BC1960); Bacillus cereus [Psylinakis 2005]
- 0.37 mM for GlcNAc-beta-1,4-GlcNAc-beta-1,4-GlcNAc-beta-1,4-GlcNAc-beta-1,4-GlcNAc (enzyme BC1960); Bacillus cereus [Psylinakis 2005]
- 0.45 mM for GlcNAc-beta-1,4-GlcNAc-beta-1,4-GlcNAc-beta-1,4-GlcNAc-beta-1,4-GlcNAc-beta-1,4-GlcNAc; Bacillus cereus [Psylinakis 2005]
- 0.5 mM for GlcNAc-beta-1,4-GlcNAc-beta-1,4-GlcNAc-beta-1,4-GlcNAc-beta-1,4-GlcNAc; Bacillus cereus [Psylinakis 2005]
- 0.91 mM for peptidoglycan-N-acetyl-D-glucosamine (recombinant enzyme, pH 7.0, 37°C); Mycobacterium tuberculosis [Yang 2014]
- 1.18 mM for GlcNAc-beta-1,4-GlcNAc-beta-1,4-GlcNAc-beta-1,4-GlcNAc (enzyme BC1960); Bacillus cereus [Psylinakis 2005]
- 1.5 mM for GlcNAc-beta-1,4-GlcNAc-beta-1,4-GlcNAc-beta-1,4-GlcNAc; Bacillus cereus [Psylinakis 2005]
- 12.3 mM for GlcNAc-beta-1,4-GlcNAc-beta-1,4-GlcNAc-beta-1,4-GlcNAc (pH 7.0, 37°C); Bacillus subtilis [Kobayashi 2012]
- 16.7 mM for 4-nitrophenyl acetate (37°C, pH 7.0); Streptococcus pneumoniae [Bui 2011]
- 2.2 mM for GlcNAc-beta-1,4-GlcNAc-beta-1,4-GlcNAc; Bacillus cereus [Psylinakis 2005]
- 2.27 mM for 4-yethylumbelliferyl acetate (37°C, pH 7.0); Streptococcus pneumoniae [Bui 2011]
- 2.38 mM for 4-yethylumbelliferyl acetate (37°C, pH 8.0); Streptococcus pneumoniae [Bui 2011]
- 2.46 mM for GlcNAc-beta-1,4-GlcNAc-beta-1,4-GlcNAc (enzyme BC1960); Bacillus cereus [Psylinakis 2005]
- 26 mM for GlcNAc-beta-1,4-GlcNAc-beta-1,4-GlcNAc (mutant enzyme I419G); Streptococcus pneumoniae [Blair 2005]
- 3.8 mM for GlcNAc-beta-1,4-GlcNAc-beta-1,4-GlcNAc (wild-type enzyme); Streptococcus pneumoniae [Blair 2005]
- 3.9 mM for GlcNAc-beta-1,4-GlcNAc; Bacillus cereus [Psylinakis 2005]
- 4 mM for GlcNAc-beta-1,4-GlcNAc-beta-1,4-GlcNAc (mutant enzyme L302A); Streptococcus pneumoniae [Blair 2005]
- 4.1 mM for GlcNAc-beta-1,4-GlcNAc (enzyme BC1960); Bacillus cereus [Psylinakis 2005]
- 4.8 mM for peptidoglycan-N-acetyl-D-glucosamine (pH 7.0, 37°C); Bacillus subtilis [Kobayashi 2012]
- 6.2 mM for GlcNAc-beta-1,4-GlcNAc-beta-1,4-GlcNAc (mutant enzyme K304I); Streptococcus pneumoniae [Blair 2005]

kcat:
- 0.099 s-1 for peptidoglycan-N-acetyl-D-glucosamine (recombinant enzyme, pH 7.0, 37°C); Mycobacterium tuberculosis [Yang 2014]
- 0.24 s-1 for GlcNAc-beta-1,4-GlcNAc-beta-1,4-GlcNAc-beta-1,4-GlcNAc (pH 7.0, 37°C); Bacillus subtilis [Kobayashi 2012]
- 0.27 s-1 for GlcNAc-beta-1,4-GlcNAc-beta-1,4-GlcNAc (mutant enzyme I419G); Streptococcus pneumoniae [Blair 2005]
- 0.28 s-1 for 4-yethylumbelliferyl acetate (37°C, pH 7.0); Streptococcus pneumoniae [Bui 2011]
- 0.32 s-1 for peptidoglycan-N-acetyl-D-glucosamine (pH 7.0, 37°C); Bacillus subtilis [Kobayashi 2012]
- 0.46 s-1 for 4-nitrophenyl acetate (37°C, pH 7.0); Streptococcus pneumoniae [Bui 2011]
- 0.55 s-1 for GlcNAc-beta-1,4-GlcNAc-beta-1,4-GlcNAc (wild-type enzyme); Streptococcus pneumoniae [Blair 2005]
- 1.5 s-1 for GlcNAc-beta-1,4-GlcNAc-beta-1,4-GlcNAc (mutant enzyme L302A); Streptococcus pneumoniae [Blair 2005]
- 1.6 s-1 for GlcNAc-beta-1,4-GlcNAc-beta-1,4-GlcNAc (mutant enzyme K304I); Streptococcus pneumoniae [Blair 2005]
- 1.64 s-1 for 4-yethylumbelliferyl acetate (37°C, pH 8.0); Streptococcus pneumoniae [Bui 2011]
- 3000 s-1 for (GlcNAc)5 (pH 6.8, 22°C); Bacillus cereus [Balomenou 2018]

kcat/KM:
- 0.0288 mM-1 s-1 for 4-nitrophenyl acetate (37°C, pH 7.0); Streptococcus pneumoniae [Bui 2011]
- 0.129 mM-1 s-1 for 4-yethylumbelliferyl acetate (37°C, pH 7.0); Streptococcus pneumoniae [Bui 2011]
- 0.71 mM-1 s-1 for 4-yethylumbelliferyl acetate (37°C, pH 8.0); Streptococcus pneumoniae [Bui 2011]
- 1.088 mM-1 s-1 for peptidoglycan-N-acetyl-D-glucosamine (recombinant enzyme, pH 7.0, 37°C); Mycobacterium tuberculosis [Yang 2014]

Specific activity:
- competition experiments with wild-type and mutant strains in lysozyme M-sufficient mice, effect of peptidoglycan modifying enzymes on growth, viability and hydrolysis of pneumococcal cell walls as well as on relative fitness during murine colonization in the presence or absence of lysozyme shown, contribution of lysozyme from neutrophils to survival and colonization of mutants lacking peptidoglycan modifications, effect of peptidoglycan modifying enzymes on expression of capsular polysaccharide (CPS); Streptococcus pneumoniae [Davis 2008]

Function:
- Bc1974 substrate docking and molecular modelling, overview. Presence of two conformational states of a catalytic loop known as motif-4 (MT4) previously unknown for peptidoglycan deacetylases, comparison to structure of a Vibrio clolerae chitin deacetylase. The deduced catalytic mechanism probably involves initial binding of the substrate in a receptive, more open state of MT4 and optimal catalytic activity in the closed state of MT4; Bacillus cereus [Giastas 2018]
- catalytic mechanism possibilities analyzed using the mechanism of reaction of acetyl removal from a model substrate, the N-acetylglucosamine/N-acetylmuramic acid dimer by peptidogylcan deacetylase. Analysis via hybrid quantum chemical/molecular mechanical potential calculations (QC/MM), in conjunction with reaction-path-finding algorithms, molecular docking and molecular dynamics simulations, overview. The active site of this enzyme is in a region of highly negative electrostatic potential and contains a zinc dication with a bound water molecule; Helicobacter pylori [Bhattacharjee 2017]
- sequence comparisons of the PGNGdacs BC1960, BA1961, BC1974 and BA1977 from Bacillus cereus and Bacillus anthracis; Bacillus cereus, Bacillus anthracis [Balomenou 2018]
- evolution (Bacillus cereus, a close relative of the highly virulent Bacillus anthracis, contains 10 polysaccharide deacetylases. Among these, the peptidoglycan N-acetylglucosamine deacetylase Bc1974 is the highest homologue to the Bacillus anthracis Ba1977 that is required for full virulence and is involved in resistance to the host's lysozyme. These metalloenzymes belong to the carbohydrate esterase family 4 (CE4)); Bacillus cereus [Giastas 2018]
- evolution (peptidoglycan deacetylases (PGNG-dacs) belong to the carbohydrate esterase family 4 (CE4)); Bacillus cereus, Bacillus anthracis [Balomenou 2013]
- malfunction (a pdaC deletion mutant is sensitive to lysozyme treatment); Bacillus subtilis [Kobayashi 2012]
- malfunction (almost 100fold increase in virulence for RDELTAba1977 mutant strain when it is injected in lysM-/- mice); Bacillus anthracis [Balomenou 2013]
- malfunction (evaluation of the DELTApgdA mutant in both the CD1 murine and the porcine models of infection reveals a significant contribution of the pgdA gene to the virulence traits of Streptococcus suis. Reflecting a severe impairment in its ability to persist in blood and decreased ability to escape immune clearance mechanisms mediated by neutrophils, the DELTApgdA mutant is highly attenuated in both models. The results of this study suggest that modification of peptidoglycan by N-deacetylation is an important factor in Streptococcus suis virulence); Streptococcus suis [Fittipaldi 2008]
- malfunction (inactivation of the wall-associated de-N-acetylase results in greater susceptibility of the cells to induced autolysis); Listeria monocytogenes [Popowska 2009]
- physiological function (Helicobacter pylori is equipped with a peptidoglycan deacetylase (PgdA) that confers both pure peptidoglycan and whole bacterial resistance to lysozyme degradation, which hydrolyzes the beta-1,4 bonds in peptidoglycan. Under oxidative stress, PgdA is highly expressed and confers resistance to lysozyme in wild-type cells. Role of aconitase (AcnB) in Helicobacter pylori as a posttranscriptional regulator of the cell wall-modifying enzyme peptidoglycan deacetylase PgdA, apo-AcnB directly interacts with the pgdA transcript to enhance stability and increase deacetylase enzyme expression, which impacts in vivo survival); Helicobacter pylori [Austin 2013]
- physiological function (Helicobacter pylori is highly resistant to lysozyme (up to 50 mg/ml), but the HP310 mutant is less resistant compared with the parent strain. The peptidoglycan deacetylation appears to confer lysozyme resistance to escape immunedetection); Helicobacter pylori [Wang 2009]
- physiological function (construction of a mutant pgdA strain and a pgdA-overexpressing strain and comparison of the pharmacokinetics properties of these recombinant strains with that of a wild-type strain, all producing the same model antigen, the human papillomavirus type-16 E7 protein, in the gastrointestinal tract of mice. There is no correlation between survival, at the ileum level, of bacteria intragastrically administered in mice and bacteria sensitivity or resistance to lysozyme. Neither lysozyme-sensitive nor lysozyme-resistant phenotype in Lactococcus lactis enhances significantly the potential of this bacterium as mucosal delivery live vector); Lactococcus lactis [Watterlot 2010]
- physiological function (enzyme BA1961 participates in the biogenesis of the peptidoglycan during both elongation and cell division); Bacillus cereus [Balomenou 2013]
- physiological function (gene pdcA is regulated by an essential two-component system, YycFG, which is associated with cell division); Bacillus subtilis [Kobayashi 2012]
- physiological function (inactivation of SfpgdA enhances Shigella sensitivity to lysozyme. Peptidoglycan purified from the SfpgdA mutant is sensitive to degradation by lysozyme, and the mutant is rapidly killed by polymorphonuclear neutrophils); Shigella flexneri [Kaoukab-Raji 2012]
- physiological function (many bacteria modulate and evade the immune defenses of their hosts through peptidoglycan deacetylation. Deacetylation of cell wall peptidoglycan by the recombinant enzyme leads to lysozyme resistance in Mycobacterium smegmatis); Mycobacterium tuberculosis [Yang 2014]
- physiological function (mutants lacking N-acetylglucosamine deacetylase Pgd and mutants in both Pgd and O-acetylmuramic acid transferase are attenuated approximately 2 and 3.5 logs, respectively, in vivo. In bone-marrow derived macrophages, the mutants demonstrate intracellular growth defects and increased induction of cytokine transcriptional responses that emanate from a phagosome and the cytosol. Mutants are lysozyme-sensitive and undergo bacteriolysis in the macrophage cytosol, resulting in AIM2-dependent pyroptosis. Each of the in vitro phenotypes is rescued upon infection of LysM macrophages. The addition of extracellular lysozyme to LysM macrophages restores cytokine induction, host cell death, and Listeria monocytogenes growth inhibition. This suggests that extracellular lysozyme can access the macrophage cytosol and act on intracellular lysozyme-sensitive bacteria); Listeria monocytogenes [Rae 2011]
- physiological function (peptidoglycan N-deacetylation is an important modification of Listeria peptidoglycan, which allows this human pathogen to evade the innate immune system); Listeria monocytogenes [Popowska 2009]
- physiological function (peptidoglycan deacetylase is the enzyme responsible for a peptidoglycan modification that counteracts the host immune response); Helicobacter pylori [Munan Shaik 2014]
- physiological function (the enzyme is required for bacterial evasion to lysozyme and innate immune responses); Bacillus cereus [Balomenou 2013]
- physiological function (the enzyme is required for bacterial evasion to lysozyme and innate immune responses, for neutral polysaccharide attachment to peptidoglycan, and for polysaccharide modification); Bacillus anthracis [Balomenou 2013]
- physiological function (the enzyme is required for bacterial evasion to lysozyme and innate immune responses. Enzyme BA1977 is associated with lateral peptidoglycan synthesis, it is a bona fide peptidoglycan deacetylase involved in resistance to host lysozyme and required for full virulence); Bacillus anthracis [Balomenou 2013]
- physiological function (the enzyme is responsible for a peptidoglycan modification that counteracts the host immune response); Helicobacter pylori [Munan Shaik 2014]

References:
[Araki 1971] Araki, Y.; Fukuoka, S.; Oba, S.; Ito, E. Enzymatic deacetylation of N-acetylglucosamine residues in peptidoglycan from Bacillus cereus cell walls (1971), Biochem. Biophys. Res. Commun., 45, 751-758.
[Tsalafouta 2008] Tsalafouta, A.; Psylinakis, E.; Kapetaniou, E.G.; Kotsifaki, D.; Deli, A.; Roidis, A.; Bouriotis, V.; Kokkinidis, M. Purification, crystallization and preliminary X-ray analysis of the peptidoglycan N-acetylglucosamine deacetylase BC1960 from Bacillus cereus in the presence of its substrate (GlcNAc)6 (2008), Acta Crystallogr. Sect. F, 64, 203-205.
[Araki 1980] Araki, Y.; Oba, S.; Araki, S.; Ito, E. Enzymic deacetylation of N-acetylglucosamine residues in cell wall peptidoglycan (1980), J. Biochem., 88, 469-479.
[Psylinakis 2005] Psylinakis, E.; Boneca, I.G.; Mavromatis, K.; Deli, A.; Hayhurst, E.; Foster, S.J.; Varum, K.M.; Bouriotis, V. Peptidoglycan N-Acetylglucosamine Deacetylases from Bacillus cereus, Highly Conserved Proteins in Bacillus anthracis (2005), J. Biol. Chem., 280, 30856-30863.
[Meyrand 2007] Meyrand, M.; Boughammoura, A.; Courtin, P.; Mezange, C.; Guillot, A.; Chapot-Chartier, M.P. Peptidoglycan N-acetylglucosamine deacetylation decreases autolysis in Lactococcus lactis (2007), Microbiology, 153, 3275-3285.
[Blair 2005] Blair, D.E.; Schuttelkopf, A.W.; MacRae, J.I.; van Aalten, D.M.F. Structure and metal-dependent mechanism of peptidoglycan deacetylase, a streptococcal virulence factor (2005), Proc. Natl. Acad. Sci. USA, 102, 15429-15434.
[Boneca 2007] Boneca, I.G.; Dussurget, O.; Cabanes, D.; Nahori, M.A.; Sousa, S.; Lecuit, M.; Psylinakis, E.; Bouriotis, V.; Hugot, J.P.; Giovannini, M.; Coyle, A.; Bertin, J.; Namane, A.; Rousselle, J.C.; Cayet, N.; Prevost, M.C.; Balloy, V.; Chignard, M.; Philpott, D.J.; Cossart, P.; Girardin, S.E. A critical role for peptidoglycan N-deacetylation in Listeria evasion from the host innate immune system (2007), Proc. Natl. Acad. Sci. USA, 104, 997-1002.
[Wang 2009] Wang, G.; Olczak, A.; Forsberg, L.S.; Maier, R.J. Oxidative stress-induced peptidoglycan deacetylase in Helicobacter pylori (2009), J. Biol. Chem., 284, 6790-6800.
[Popowska 2009] Popowska, M.; Kusio, M.; Szymanska, P.; Markiewicz, Z. Inactivation of the wall-associated de-N-acetylase (PgdA) of Listeria monocytogenes results in greater susceptibility of the cells to induced autolysis (2009), J. Microbiol. Biotechnol., 19, 932-945.
[Fittipaldi 2008] Fittipaldi, N.; Sekizaki, T.; Takamatsu, D.; Dominguez-Punaro Mde, L.; Harel, J.; Bui, N.K.; Vollmer, W.; Gottschalk M. Significant contribution of the pgdA gene to the virulence of Streptococcus suis (2008), Mol. Microbiol., 70, 1120-1135.
[Davis 2008] Davis, K.M.; Akinbi, H.T.; Standish, A.J.; Weiser, J.N. Resistance to mucosal lysozyme compensates for the fitness deficit of peptidoglycan modifications by Streptococcus pneumoniae (2008), PLoS Pathog., 4, e1000241.
[Bui 2011] Bui, N.K.; Turk, S.; Buckenmaier, S.; Stevenson-Jones, F.; Zeuch, B.; Gobec, S.; Vollmer, W. Development of screening assays and discovery of initial inhibitors of pneumococcal peptidoglycan deacetylase PgdA (2011), Biochem. Pharmacol., 82, 43-52.
[Rae 2011] Rae, C.S.; Geissler, A.; Adamson, P.C.; Portnoy, D.A. Mutations of the Listeria monocytogenes peptidoglycan N-deacetylase and O-acetylase result in enhanced lysozyme sensitivity, bacteriolysis, and hyperinduction of innate immune pathways (2011), Infect. Immun., 79, 3596-3606.
[Watterlot 2010] Watterlot, L.; Meyrand, M.; Gaide, N.; Kharrat, P.; Blugeon, S.; Gratadoux, J.J.; Flores, M.J.; Langella, P.; Chapot-Chartier, M.P.; Bermudez-Humaran, L.G. Variations of N-acetylation level of peptidoglycan do not influence persistence of Lactococcus lactis in the gastrointestinal tract (2010), Int. J. Food Microbiol., 144, 29-34.
[Kaoukab-Raji 2012] Kaoukab-Raji, A.; Biskri, L.; Bernardini, M.L.; Allaoui, A. Characterization of SfPgdA, a Shigella flexneri peptidoglycan deacetylase required for bacterial persistence within polymorphonuclear neutrophils (2012), Microbes Infect., 14, 619-627.
[Shaik 2011] Shaik, M.M.; Cendron, L.; Percudani, R.; Zanotti, G. The structure of Helicobacter pylori HP0310 reveals an atypical peptidoglycan deacetylase (2011), PLoS ONE, 6, e19207.
[Austin 2013] Austin, C.M.; Maier, R.J. Aconitase-mediated posttranscriptional regulation of Helicobacter pylori peptidoglycan deacetylase (2013), J. Bacteriol., 195, 5316-5322.
[Kobayashi 2012] Kobayashi, K.; Sudiarta, I.P.; Kodama, T.; Fukushima, T.; Ara, K.; Ozaki, K.; Sekiguchi, J. Identification and characterization of a novel polysaccharide deacetylase C (PdaC) from Bacillus subtilis (2012), J. Biol. Chem., 287, 9765-9776.
[Balomenou 2013] Balomenou, S.; Fouet, A.; Tzanodaskalaki, M.; Couture-Tosi, E.; Bouriotis, V.; Boneca, I.G. Distinct functions of polysaccharide deacetylases in cell shape, neutral polysaccharide synthesis and virulence of Bacillus anthracis (2013), Mol. Microbiol., 87, 867-883.
[Munan Shaik 2014] Munan Shaik, M.; Bhattacharjee, N.; Bhattacharjee, A.; Field, M.; Zanotti, G. Characterization of the divalent metal binding site of bacterial polysaccharide deacetylase using crystallography and quantum chemical calculations (2014), Proteins, 82, 1311-1318.
[Yang 2014] Yang, S.; Zhang, F.; Kang, J.; Zhang, W.; Deng, G.; Xin, Y.; Ma, Y. Mycobacterium tuberculosis Rv1096 protein: gene cloning, protein expression, and peptidoglycan deacetylase activity (2014), BMC Microbiol., 14, 174.
[Giastas 2018] Giastas, P.; Andreou, A.; Papakyriakou, A.; Koutsioulis, D.; Balomenou, S.; Tzartos, S.J.; Bouriotis, V.; Eliopoulos, E.E. Structures of the peptidoglycan N-acetylglucosamine deacetylase Bc1974 and its complexes with zinc metalloenzyme inhibitors (2018), Biochemistry, 57, 753-763 .
[Balomenou 2018] Balomenou, S.; Koutsioulis, D.; Tomatsidou, A.; Tzanodaskalaki, M.; Petratos, K.; Bouriotis, V. Polysaccharide deacetylases serve as new targets for the design of inhibitors against Bacillus anthracis and Bacillus cereus (2018), Bioorg. Med. Chem., 26, 3845-3851 .
[Bhattacharjee 2017] Bhattacharjee, N.; Feliks, M.; Shaik, M.M.; Field, M.J. Catalytic mechanism of peptidoglycan deacetylase a computational study (2017), J. Phys. Chem. B, 121, 89-99 .